Organism: Shewanella amazonensis (strain ATCC BAA-1098 / SB2B)

Sub-pathway: D-glyceraldehyde 3-phosphate and acetaldehyde from 2-deoxy-alpha-D-ribose 1-phosphate
Step 1 of 2: Phosphopentomutase, gene deoB (Sama_0975), UniProt A1S476, EC 5.4.2.7
  2-deoxy-alpha-D-ribose 1-phosphate = 2-deoxy-D-ribose 5-phosphate [RHEA:27658]
  alpha-D-ribose 1-phosphate = D-ribose 5-phosphate [RHEA:18793]
  Cofactors: Mn(2+)
  Location: Cytoplasm
  Evidence for the pathway: by sequence model
Step 2 of 2: Deoxyribose-phosphate aldolase, gene deoC (Sama_0973), UniProt A1S474, EC 4.1.2.4
  2-deoxy-D-ribose 5-phosphate = D-glyceraldehyde 3-phosphate + acetaldehyde [RHEA:12821]
  Location: Cytoplasm
  Evidence for the pathway: by sequence model

Pathway: 2-deoxy-D-ribose 1-phosphate degradation (carbohydrate degradation) in Shewanella amazonensis (strain ATCC BAA-1098 / SB2B).
